Reaction: sphing-4-enine 1-phosphate + H(+) + choline = sphing-4-enine-phosphocholine + H2O
Mass and charge balanced.

The same reaction in each source database:
- Rhea: sphing-4-enine-phosphocholine + H2O = sphing-4-enine 1-phosphate + choline + H(+)
- SABIO-RK: H2O + Sphingosyl-phosphocholine = Choline + Sphingosine 1-phosphate

Names: alkylglycerophosphoethanolamine phosphodiesterase
EC numbers: 3.1.4.39 (alkylglycerophosphoethanolamine phosphodiesterase)
Source identifiers: Rhea 38919, SABIO-RK 13355
MetaNetX MNXR127310
